mycb (ZFIN:ZDB-GENE-040426-780)
Organism: Danio rerio
Type: Gene Ontology causal activity model

Annotated activities:
- mycb acts causally upstream of or within hematopoietic progenitor cell differentiation [genetic interaction: PMID 25714926]
- mycb acts causally upstream of or within definitive hemopoiesis [mutant phenotype: PMID 25714926]